Bone Morphogenetic Protein 2 Enhances Porcine Beige Adipogenesis via AKT/mTOR and MAPK Signaling Pathways
Bone Morphogenetic Protein 2 Enhances Porcine Beige Adipogenesis via AKT/mTOR and MAPK Signaling Pathways. Jiali Liu, et al. Int J Mol Sci. 2024 Apr;25(7). PMC11012093, F7

BMP2 promoted cellular lipogenesis via PPARγ through the AKT/mTOR and MAPK signaling pathways

Candidate Homo sapiens genes, from OCR of the figure and alias matching: BMP2, MTOR, EPHB2, MAPK1, MAPK3, CRK, MAPK14, AIMP2, GRAP2, AHSA1, POLDIP2, MAPK11, MAPK12, MAPK13, AKT1, AKT2, AKT3, ZHX2, ARAF, BRAF, RAF1, MAP2K6, MAP2K3, RPTOR, MAP2K2, MAP2K1, RPS6KB1, RPS6KB2
